Pde2a (MGI:MGI:2446107)
Organism: Mus musculus
Type: Gene Ontology causal activity model

Annotated activities:
- Pde2a acts causally upstream of or within heart development [PMID 25807483]
- Pde2a acts causally upstream of or within heart valve development [PMID 25807483]
- Pde2a acts causally upstream of or within aorta development [PMID 25807483]
- Pde2a acts causally upstream of or within coronary vasculature development [PMID 25807483]
- Pde2a acts causally upstream of or within negative regulation of nitric oxide-cGMP mediated signal transduction [PMID 16150726]
- Pde2a acts causally upstream of or within cardiac septum development [PMID 25807483]
- Pde2a acts causally upstream of or within ventricular septum development [PMID 25807483]
Other statements:
- Pde2a (located in axon) [PMID 8586960]
- Pde2a (located in cytosol) [PMID 17329248]
- Pde2a (located in dendrite) [PMID 8586960]